Organism: Lactobacillus delbrueckii subsp. bulgaricus (strain ATCC BAA-365 / Lb-18)

Member: Formate--tetrahydrofolate ligase, gene fhs (LBUL_0928), UniProt Q04AM0, EC 6.3.4.3
  (6S)-5,6,7,8-tetrahydrofolate + formate + ATP = (6R)-10-formyltetrahydrofolate + ADP + phosphate [RHEA:20221]
  Evidence for the pathway: by sequence model
Member: Bifunctional protein FolD, gene folD (LBUL_1320), UniProt Q049N0, EC 1.5.1.5, 3.5.4.9
  (6R)-5,10-methylene-5,6,7,8-tetrahydrofolate + NADP(+) = (6R)-5,10-methenyltetrahydrofolate + NADPH [RHEA:22812]
  (6R)-5,10-methenyltetrahydrofolate + H2O = (6R)-10-formyltetrahydrofolate + H(+) [RHEA:23700]
  Function: Catalyzes the oxidation of 5,10-methylenetetrahydrofolate to 5,10-methenyltetrahydrofolate and then the hydrolysis of 5,10-methenyltetrahydrofolate to 10-formyltetrahydrofolate.
  Evidence for the pathway: by sequence model

Pathway: tetrahydrofolate interconversion (one-carbon metabolism) in Lactobacillus delbrueckii subsp. bulgaricus (strain ATCC BAA-365 / Lb-18).
